Category: DOCK family Rho GEFs
Organism: Homo sapiens
Source: HGNC, mainclass

Members (11):
DOCK1, DOCK10, DOCK11, DOCK2, DOCK3, DOCK4, DOCK5, DOCK6, DOCK7, DOCK8, DOCK9